pard6a (ZFIN:ZDB-GENE-070705-215)
GO-CAM causal activity model. Organism: Danio rerio.

Annotated activities:
- pard6a acts causally upstream of or within neural tube formation [genetic interaction: PMID 18817769]
Other statements:
- pard6a (located in apical plasma membrane) [direct assay: PMID 18817769]